Target: XYLT1
Organism: Homo sapiens
Identifier: Q86Y38
Protein name: Xylosyltransferase 1

Regulation collected from pathway and interaction resources:
1. FOSB+JUN complex induces transcription of XYLT1 [ExTRI, NTNU.Curated; PMID 19762916, 23223231]
2. FOSB+JUNB complex induces transcription of XYLT1 [ExTRI, NTNU.Curated; PMID 19762916, 23223231]
3. FOSB+JUND complex induces transcription of XYLT1 [ExTRI, NTNU.Curated; PMID 19762916, 23223231]
4. FOSL1+JUN complex induces transcription of XYLT1 [ExTRI, NTNU.Curated; PMID 19762916, 23223231]
5. FOSL1+JUNB complex induces transcription of XYLT1 [ExTRI, NTNU.Curated; PMID 19762916, 23223231]
6. FOSL1+JUND complex induces transcription of XYLT1 [ExTRI, NTNU.Curated; PMID 19762916, 23223231]
7. FOSL2+JUN complex induces transcription of XYLT1 [ExTRI, NTNU.Curated; PMID 19762916, 23223231]
8. FOSL2+JUNB complex induces transcription of XYLT1 [ExTRI, NTNU.Curated; PMID 19762916, 23223231]
9. FOSL2+JUND complex induces transcription of XYLT1 [ExTRI, NTNU.Curated; PMID 19762916, 23223231]
10. FOS+JUN complex induces transcription of XYLT1 [ExTRI, NTNU.Curated; PMID 19762916, 23223231]
11. FOS+JUNB complex induces transcription of XYLT1 [ExTRI, NTNU.Curated; PMID 19762916, 23223231]
12. FOS+JUND complex induces transcription of XYLT1 [ExTRI, NTNU.Curated; PMID 19762916, 23223231]
13. JUN complex induces transcription of XYLT1 [ExTRI, NTNU.Curated; PMID 19762916, 23223231]
14. JUN (Transcription factor Jun) induces transcription of XYLT1 [NTNU.Curated; PMID 19762916, 23223231]
15. JUNB complex induces transcription of XYLT1 [ExTRI, NTNU.Curated; PMID 19762916, 23223231]
16. JUNB+JUND complex induces transcription of XYLT1 [ExTRI, NTNU.Curated; PMID 19762916, 23223231]
17. JUND complex induces transcription of XYLT1 [ExTRI, NTNU.Curated; PMID 19762916, 23223231]
18. JUN+JUNB complex induces transcription of XYLT1 [ExTRI, NTNU.Curated; PMID 19762916, 23223231]
19. JUN+JUND complex induces transcription of XYLT1 [ExTRI, NTNU.Curated; PMID 19762916, 23223231]
20. FOXP3 (Forkhead box protein P3) regulates transcription of XYLT1 [HTRIdb; PMID 20554955]
21. SP1 (Transcription factor Sp1) induces transcription of XYLT1 [ExTRI, GEREDB, NTNU.Curated; PMID 19762916]
22. SP3 (Transcription factor Sp3) represses transcription of XYLT1 [ExTRI, NTNU.Curated; PMID 23223231]
23. STAT6 (Signal transducer and activator of transcription 6) regulates transcription of XYLT1 [PAZAR; PMID 21828071]

Intercellular roles and location: ecm, extracellular, intracellular, secreted, transmembrane